Organism: Desulfovibrio desulfuricans G20
Source: RegPrecise 3
Regulator type: Transcription factor
Regulation mode: activator
Size: 1 genes in 1 operons
Method: comparative genomics reconstruction; positions are relative to the first gene's start codon

Regulated operons:
Operon Dde_1400
  Sites: CAACGAAATATCGTAA at -322 (score 5.7); TAACGAAATGTCGTTG at -309 (score 5.8); CAACGAAATATCGTTG at -292 (score 5.8)
  Dde_1400: metal dependent phosphohydrolase

Regulon: DVU2359 regulon
Regulator family: Fis
Regulog: DVU2359 - Desulfovibrionales
